Reaction: Diisopentadecanoylphosphatidylglycerophosphate (MNXM11396) + H2O (WATER) = Diisopentadecanoylphosphatidylglycerol (MNXM5131) + phosphate (MNXM9)
Not balanced or not checked.
Compounds:
- Diisopentadecanoylphosphatidylglycerophosphate (MNXM11396; seedM:cpd15719)
- H2O (WATER; mnx:WATER), H2O, charge 0, SMILES [H]O[H]
- Diisopentadecanoylphosphatidylglycerol (MNXM5131; seedM:cpd15725)
- phosphate (MNXM9; chebi:43474), HO4P, charge -2, SMILES [H]OP(=O)([O-])[O-]

The same reaction in each source database:
- ModelSEED: H2O + Diisopentadecanoylphosphatidylglycerophosphate = Phosphate + H+ + Diisopentadecanoylphosphatidylglycerol

Names: isopentadecanoyl-Phosphatidylglycerophosphate phosphohydrolase; phosphatidylglycerophosphatase
EC numbers: 3.1.3.27 (phosphatidylglycerophosphatase)
Source identifiers: ModelSEED rxn10268
MetaNetX MNXR136264
